EC 2.7.11.22: cyclin-dependent kinase (BRENDA) (part 23 of 23)

Names used (continued):
- cyclin-dependent kinase C; Arabidopsis thaliana [Cui 2007]
- cyclin-dependent kinase-2; eukaryota, Homo sapiens [Adams 2001, Bartova 2005, Costoya 2008, Bartova 2008, Fujino 2013]
- cyclin-dependent kinase-5; Mus musculus, Rattus norvegicus [Shelton 2004, Li 2003b, Hao 2009]
- cyclin-dependent kinase-8; Homo sapiens [Rovnak 2012]
- cyclin-dependent kinase-like 5; Mus musculus [Oi 2017]
- cyclin-dependent kinases 7; Homo sapiens [Leitch 2012]
- cyclin-dependent kinases 9; Homo sapiens [Leitch 2012]
- cyclin-dependent protein kinase; Plasmodium falciparum [Chen 2006]
- cyclin-dependent protein kinase 5; Homo sapiens, Rattus norvegicus, Bos taurus [Li 2006]
- Eph-related receptor protein tyrosine kinase; Mus musculus [Gilardi-Hebenstreit 1992]
- G1/S cyclin-dependent kinase; Saccharomyces cerevisiae [Kono 2008]
- G2-specific protein kinase nim-1; Neurospora crassa [Pu 1995b]
- G2-specific protein kinase NIMA; Aspergillus nidulans [Osmani 1988, Pu 1995a, Pu 1995b]
- galactosyltransferase associated protein kinase p58/GTA; Homo sapiens, Mus musculus, Rattus norvegicus [Eipers 1992, Kidd 1991, Kerr 1994]
- glycogen synthase kinase-3alphabeta; Mus musculus [Lambourne 2005]
- K-cyclin/cdk6 kinase; Homo sapiens [Van Dross 2005]
- K35; Homo sapiens [Tassan 1995]
- kinase Cdk6; Homo sapiens [Russo 1998]
- KSHV cyclin; Human gammaherpesvirus 8 [Cuomo 2011]
- male germ cell-associated kinase; Rattus norvegicus, Homo sapiens [Matsushime 1990]
- Mcm1p; Saccharomyces cerevisiae [Pic-Taylor 2004]
- meiosis induction protein kinase IME2/SME1; Saccharomyces cerevisiae [Rasmussen 1995, Yoshida 1990]
- meiotic mRNA stability protein kinase UME5; Saccharomyces cerevisiae [Bussey 1997]
- MO15/CDK7; Homo sapiens [Fisher 1994]
- mrk; Plasmodium falciparum [Woodard 2003]
- negative regulator of the PHO system; Saccharomyces cerevisiae [Kaffman 1994, Toh-e 1988, Uesono 1987, Bussey 1997]
- NIMA protein kinase; Aspergillus nidulans [Pu 1995a, Pu 1995b]
- p25-Cdk5 kinase complex; Homo sapiens [Hamdane 2003]
- p27 cyclin dependent kinase; Homo sapiens [Wang 2012]
- p34cdc2; Entamoeba histolytica [Lohia 1993]
- p34cdc2 homologue; Zea mays [Colasanti 1991]
- p34cdc2 protein kinase; Schizosaccharomyces pombe, Aspergillus nidulans [MacNeill 1993, Osmani 1994]
- p40MO15; Xenopus laevis, Homo sapiens [Shuttleworth 1990, Tassan 1994]
- p42; Mus musculus [Wohlbold 2006]
- p58clk-1 protein kinase; Homo sapiens [Eipers 1992, Bunnell 1990]
- PCTAIRE 2; Rattus norvegicus [Hirose 1997]
- PCTAIRE-3; Mus musculus [Okuda 1992]
- Pfmrk; Plasmodium falciparum [Chen 2006]
- PFTK1; Homo sapiens [Shu 2007]
- PFTK1/CCND3 complex; Homo sapiens [Shu 2007]
- PHO85; Saccharomyces cerevisiae [Toh-e 1988, Uesono 1987, Menoyo 2013, Zheng 2013]
- PHO85 (multifunctional cyclin-dependent protein kinase); Saccharomyces cerevisiae [Huang 2007]
- PHOA; Aspergillus nidulans [Dou 2003]
- PHOB; Aspergillus nidulans [Dou 2003]
- phosphate-activated cyclin-dependent kinase; Saccharomyces cerevisiae [Menoyo 2013]
- phosphate-sensing CDK; Saccharomyces cerevisiae [Menoyo 2013]
- PISSLRE; Homo sapiens [Grana 1994b]
- PITALRE; Homo sapiens [Grana 1994a]
- PITSLRE (formerly); Homo sapiens [Sachs 2003]
- PK5; Plasmodium falciparum [Woodard 2003]
- PNQALRE; Mus musculus [Wohlbold 2006]
- Prk1 protein kinase; Schizosaccharomyces pombe [Watson 1998]
- protein kinase csk1; Schizosaccharomyces pombe [Wood 2002, Molz 1993]
- R2; Oryza sativa [Yamaguchi 2003]
- serine/threonine kinase p; Homo sapiens [Montini 1998]
- serine/threonine protein kinase PCTAIRE-3; Homo sapiens [Meyerson 1992]
- serine/threonine protein kinase PITSLRE; Drosophila melanogaster [Sauer 1996]
- serine/threonine protein kinase SGV1; Saccharomyces cerevisiae [Irie 1991]
- serine/threonine-protein kinase ALS2CR7; Homo sapiens [Hadano 2001]
- serine/threonine-protein kinase CAK1; Saccharomyces cerevisiae [Murakami 1995, Kaldis 1996]
- serine/threonine-protein kinase KIN28; Saccharomyces cerevisiae [Saiz 1996, Korsisaari 2000, Valay 1993, Simon 1986]
- serine/threonine-protein kinase KKIALRE; Homo sapiens [Meyerson 1992]
- serine/threonine-protein kinase MAK; Rattus norvegicus, Homo sapiens, Mus musculus [Matsushime 1990, Bladt 1993]
- serine/threonine-protein kinase MHK; Arabidopsis thaliana [Mayer 1999, Moran 1993]
- serine/threonine-protein kinase PCTAIRE-1; Homo sapiens, Mus musculus [Meyerson 1992, Okuda 1992]
- serine/threonine-protein kinase PCTAIRE-2; Rattus norvegicus, Homo sapiens [Hirose 1997, Meyerson 1992]
- serine/threonine-protein kinase PCTAIRE-3; Rattus norvegicus, Mus musculus [Hirose 1997, Okuda 1992]
- serine/threonine-protein kinase pef1; Schizosaccharomyces pombe [Tanaka 2000]
- serine/threonine-protein kinase prk1; Schizosaccharomyces pombe [Wood 2002, Watson 1998]
- STK9; Homo sapiens, Mus musculus [Montini 1998, Oi 2017]
- UL97 protein (has activities similar to cellular cyclin-cyclin-dependent kinase complexes); Human betaherpesvirus 5 [Hume 2008]

pH Optimum:
- 7.4 assay at; Homo sapiens [Hizli 2013]

References:
[Gilardi-Hebenstreit 1992] Gilardi-Hebenstreit, P.; Nieto, M.A.; Frain, M.; Mattei, M.G.; Chestier, A.; Wilkinson, D.G.; Charnay, P. An Eph-related receptor protein tyrosine kinase gene segmentally expressed in the developing mouse hindbrain (1992), Oncogene, 7, 2499-2506.
[Adams 2001] Adams, J.A. Kinetic and catalytic mechanisms of protein kinases (2001), Chem. Rev., 101, 2271-2290.
[Wood 2002] Wood, V.; Gwilliam, R.; Rajandream, M.A.; Lyne, M.; Lyne, R.; et al. The genome sequence of Schizosaccharomyces pombe (2002), Nature, 415, 871-880.
[Saiz 1996] Saiz, J.E.; Buitrago, M.J.; Garcia, R.; Revuelta, J.L.; Del Rey, F. The sequence of a 20.3 kb DNA fragment from the left arm of Saccharomyces cerevisiae chromosome IV contains the KIN28, MSS2, PHO2, POL3 and DUN1 genes, and six new open reading frames (1996), Yeast, 12, 1077-1084.
[Irie 1991] Irie, K.; Nomoto, S.; Miyajima, I.; Matsumoto, K. SGV1 encodes a CDC28/cdc2-related kinase required for a G alpha subunit-mediated adaptive response to pheromone in S. cerevisiae (1991), Cell, 65, 785-795.
[Montini 1998] Montini, E.; Andolfi, G.; Caruso, A.; Buchner, G.; Walpole, S.M.; Mariani, M.; Consalez, G.; Trump, D.; Ballabio, A.; Franco, B. Identification and characterization of a novel serine-threonine kinase gene from the Xp22 region (1998), Genomics, 51, 427-433.
[Sauer 1996] Sauer, K.; Weigmann, K.; Sigrist, S.; Lehner, C.F. Novel members of the cdc2-related kinase family in Drosophila: cdk4/6, cdk5, PFTAIRE, and PITSLRE kinase (1996), Mol. Biol. Cell, 7, 1759-1769.
[Tanaka 2000] Tanaka, K.; Okayama, H. A pcl-like cyclin activates the Res2p-Cdc10p cell cycle "start" transcriptional factor complex in fission yeast (2000), Mol. Biol. Cell, 11, 2845-2862.
[Watson 1998] Watson, P.; Davey, J. Characterization of the Prk1 protein kinase from Schizosaccharomyces pombe (1998), Yeast, 14, 485-492.
[Hirose 1997] Hirose, T.; Tamaru, T.; Okumura, N.; Nagai, K.; Okada, M. PCTAIRE 2, a Cdc2-related serine/threonine kinase, is predominantly expressed in terminally differentiated neurons (1997), Eur. J. Biochem., 249, 481-488.
[MacNeill 1993] MacNeill, S.A.; Nurse, P. Mutational analysis of the fission yeast p34cdc2 protein kinase gene (1993), Mol. Gen. Genet., 236, 415-426.
[Korsisaari 2000] Korsisaari, N.; Makela, T.P. Interactions of Cdk7 and Kin28 with Hint/PKCI-1 and Hnt1 histidine triad proteins (2000), J. Biol. Chem., 275, 34837-34840.
[Valay 1993] Valay, J.G.; Simon, M.; Faye, G. The kin28 protein kinase is associated with a cyclin in Saccharomyces cerevisiae (1993), J. Mol. Biol., 234, 307-310.
[Simon 1986] Simon, M.; Seraphin, B.; Faye, G. KIN28, a yeast split gene coding for a putative protein kinase homologous to CDC28 (1986), EMBO J., 5, 2697-2701.
[Kaffman 1994] Kaffman, A.; Herskowitz, I.; Tjian, R.; O'Shea, E.K. Phosphorylation of the transcription factor PHO4 by a cyclin-CDK complex, PHO80-PHO85 (1994), Science, 263, 1153-1156.
[Toh-e 1988] Toh-e, A.; Tanaka, K.; Uesono, Y.; Wickner, R.B. PHO85, a negative regulator of the PHO system, is a homolog of the protein kinase gene, CDC28, of Saccharomyces cerevisiae (1988), Mol. Gen. Genet., 214, 162-164.
[Uesono 1987] Uesono, Y.; Tanaka, K.; Toh-e, A. Negative regulators of the PHO system in Saccharomyces cerevisiae: isolation and structural characterization of PHO85 (1987), Nucleic Acids Res., 15, 10299-10309.
[Matsushime 1990] Matsushime, H.; Jinno, A.; Takagi, N.; Shibuya, M. A novel mammalian protein kinase gene (mak) is highly expressed in testicular germ cells at and after meiosis (1990), Mol. Cell. Biol., 10, 2261-2268.
[Shuttleworth 1990] Shuttleworth, J.; Godfrey, R.; Colman, A. p40MO15, a cdc2-related protein kinase involved in negative regulation of meiotic maturation of Xenopus oocytes (1990), EMBO J., 9, 3233-3240.
[Eipers 1992] Eipers, P.G.; Lahti, J.M.; Kidd, V.J. Structure and expression of the human p58clk-1 protein kinase chromosomal gene (1992), Genomics, 13, 613-621.
[Bunnell 1990] Bunnell, B.A.; Heath, L.S.; Adams, D.E.; Lahti, J.M.; Kidd, V.J. Increased expression of a 58-kDa protein kinase leads to changes in the CHO cell cycle (1990), Proc. Natl. Acad. Sci. USA, 87, 7467-7471.
[Colasanti 1991] Colasanti, J.; Tyers, M.; Sundaresan, V. Isolation and characterization of cDNA clones encoding a functional p34cdc2 homologue from Zea mays (1991), Proc. Natl. Acad. Sci. USA, 88, 3377-3381.
[Kidd 1991] Kidd, V.J.; Luo, W.; Xiang, J.L.; Tu, F.; Easton, J.; McCune, S.; Snead, M.L. Regulated expression of a cell division control-related protein kinase during development (1991), Cell Growth Differ., 2, 85-93.
[Rasmussen 1995] Rasmussen, S.W. A 37.5 kb region of yeast chromosome X includes the SME1, MEF2, GSH1 and CSD3 genes, a TCP-1-related gene, an open reading frame similar to the DAL80 gene, and a tRNA(Arg) (1995), Yeast, 11, 873-883.
[Yoshida 1990] Yoshida, M.; Kawaguchi, H.; Sakata, Y.; Kominami, K.; Hirano, M.; Shima, H.; Akada, R.; Yamashita, I. Initiation of meiosis and sporulation in Saccharomyces cerevisiae requires a novel protein kinase homologue (1990), Mol. Gen. Genet., 221, 176-186.
[Molz 1993] Molz, L.; Beach, D. Characterization of the fission yeast mcs2 cyclin and its associated protein kinase activity (1993), EMBO J., 12, 1723-1732.
[Mayer 1999] Mayer, K.; Schuller, C.; Wambutt, R.; Murphy, G.; et al. Sequence and analysis of chromosome 4 of the plant Arabidopsis thaliana (1999), Nature, 402, 769-777.
[Moran 1993] Moran, T.V.; Walker, J.C. Molecular cloning of two novel protein kinase genes from Arabidopsis thaliana (1993), Biochim. Biophys. Acta, 1216, 9-14.
[Kerr 1994] Kerr, M.; Fischer, J.E.; Purushotham, K.R.; Gao, D.; Nakagawa, Y.; Maeda, N.; Ghanta, V.; Hiramoto, R.; Chegini, N.; Humphreys-Beher, M.G. Characterization of the synthesis and expression of the GTA-kinase from transformed and normal rodent cells (1994), Biochim. Biophys. Acta, 1218, 375-387.
[Tassan 1995] Tassan, J.P.; Jaquenoud, M.; Leopold, P.; Schultz, S.J.; Nigg, E.A. Identification of human cyclin-dependent kinase 8, a putative protein kinase partner for cyclin C (1995), Proc. Natl. Acad. Sci. USA, 92, 8871-8875.
[Tassan 1994] Tassan, J.P.; Schultz, S.J.; Bartek, J.; Nigg, E.A. Cell cycle analysis of the activity, subcellular localization, and subunit composition of human CAK (CDK-activating kinase) (1994), J. Cell. Biol., 127, 467-478.
[Fisher 1994] Fisher, R.P.; Morgan, D.O. A novel cyclin associates with MO15/CDK7 to form the CDK-activating kinase (1994), Cell, 78, 713-724.
[Grana 1994a] Grana, X.; De Luca, A.; Sang, N.; Fu, Y.; Claudio, P.P.; Rosenblatt, J.; Morgan, D.O.; Giordano, A. PITALRE, a nuclear CDC2-related protein kinase that phosphorylates the retinoblastoma protein in vitro (1994), Proc. Natl. Acad. Sci. USA, 91, 3834-3838.
[Meyerson 1992] Meyerson, M.; Enders, G.H.; Wu, C.L.; Su, L.K.; Gorka, C.; Nelson, C.; Harlow, E.; Tsai, L.H. A family of human cdc2-related protein kinases (1992), EMBO J., 11, 2909-2917.
[Russo 1998] Russo, A.A.; Tong, L.; Lee, J.O.; Jeffrey, P.D.; Pavletich, N.P. Structural basis for inhibition of the cyclin-dependent kinase Cdk6 by the tumour suppressor p16INK4a (1998), Nature, 395, 237-243.
[Osmani 1994] Osmani, A.H.; van Peij, N.; Mischke, M.; O'Connell, M.J.; Osmani, S.A. A single p34cdc2 protein kinase (encoded by nimXcdc2) is required at G1 and G2 in Aspergillus nidulans (1994), J. Cell Sci., 107, 1519-1528.
[Okuda 1992] Okuda, T.; Cleveland, J.L.; Downing, J.R. PCTAIRE-1 and PCTAIRE-3, two members of a novel cdc2/CDC28-related protein kinase gene family (1992), Oncogene, 7, 2249-2258.
[Lohia 1993] Lohia, A.; Samuelson, J. Cloning of the Eh cdc2 gene from Entamoeba histolytica encoding a protein kinase p34cdc2 homologue (1993), Gene, 127, 203-207.
[Bladt 1993] Bladt, F.; Birchmeier, C. Characterization and expression analysis of the murine rck gene: a protein kinase with a potential function in sensory cells (1993), Differentiation, 53, 115-122.
[Grana 1994b] Grana, X.; Claudio, P.P.; De Luca, A.; Sang, N.; Giordano, A. PISSLRE, a human novel CDC2-related protein kinase (1994), Oncogene, 9, 2097-2103.
[Hadano 2001] Hadano, S.; Hand, C.K.; Osuga, H.; Yanagisawa, Y.; Otomo, A.; Devon, R.S.; Miyamoto, N.; Showguchi-Miyata, J.; Okada, Y.; Singaraja, R.; Figlewicz, D.A.; Kwiatkowski, T.; Hosler, B.A.; Sagie, T.; Skaug, J.; Nasir, J.; Brown, R.H., Jr.; Scherer, S.W.; Rouleau, G.A.; Hayden, M.R.; Ikeda, J.E. A gene encoding a putative GTPase regulator is mutated in familial amyotrophic lateral sclerosis 2 (2001), Nat. Genet., 29, 166-173.
[Bussey 1997] Bussey, H.; Storms, R.K.; Ahmed, A.; Albermann, K.; et al. The nucleotide sequence of Saccharomyces cerevisiae chromosome XVI (1997), Nature, 387, 103-105.
[Murakami 1995] Murakami, Y.; Naitou, M.; Hagiwara, H.; Shibata, T.; Ozawa, M.; Sasanuma, S.; Sasanuma, M.; Tsuchiya, Y.; Soeda, E.; Yokoyama, K.; et al. Analysis of the nucleotide sequence of chromosome VI from Saccharomyces cerevisiae (1995), Nat. Genet., 10, 261-268.
[Kaldis 1996] Kaldis, P.; Sutton, A.; Solomon, M.J. The Cdk-activating kinase (CAK) from budding yeast (1996), Cell, 86, 553-564.
[Osmani 1988] Osmani, S.A.; Pu, R.T.; Morris, N.R. Mitotic induction and maintenance by overexpression of a G2-specific gene that encodes a potential protein kinase (1988), Cell, 53, 237-244.
[Pu 1995a] Pu, R.T.; Osmani, S.A. Mitotic destruction of the cell cycle regulated NIMA protein kinase of Aspergillus nidulans is required for mitotic exit (1995), EMBO J., 14, 995-1003.
[Pu 1995b] Pu, R.T.; Xu, G.; Wu, L.; Vierula, J.; O'Donnell, K.; Ye, X.S.; Osmani, S.A. Isolation of a functional homolog of the cell cycle-specific NIMA protein kinase of Aspergillus nidulans and functional analysis of conserved residues (1995), J. Biol. Chem., 270, 18110-18116.
[Hamdane 2003] Hamdane, M.; Sambo, A.V.; Delobel, P.; Begard, S.; Violleau, A.; Delacourte, A.; Bertrand, P.; Benavides, J.; Buee, L. Mitotic-like tau phosphorylation by p25-Cdk5 kinase complex (2003), J. Biol. Chem., 278, 34026-34034.
[Shelton 2004] Shelton, S.B.; Krishnamurthy, P.; Johnson, G.V. Effects of cyclin-dependent kinase-5 activity on apoptosis and tau phosphorylation in immortalized mouse brain cortical cells (2004), J. Neurosci. Res., 76, 110-120.
[Lambourne 2005] Lambourne, S.L.; Sellers, L.A.; Bush, T.G.; Choudhury, S.K.; Emson, P.C.; Suh, Y.H.; Wilkinson, L.S. Increased tau phosphorylation on mitogen-activated protein kinase consensus sites and cognitive decline in transgenic models for Alzheimer's disease and FTDP-17: evidence for distinct molecular processes underlying tau abnormalities (2005), Mol. Cell. Biol., 25, 278-293.
[Sachs 2003] Sachs, N.A.; Vaillancourt, R.R. Cyclin-dependent kinase 11p110 activity in the absence of CK2 (2003), Biochim. Biophys. Acta, 1624, 98-108.
[Dou 2003] Dou, X.; Wu, D.; An, W.; Davies, J.; Hashmi, S.B.; Ukil, L.; Osmani, S.A. The PHOA and PHOB cyclin-dependent kinases perform an essential function in Aspergillus nidulans (2003), Genetics, 165, 1105-1115.
[Li 2003b] Li, B.S.; Ma, W.; Jaffe, H.; Zheng, Y.; Takahashi, S.; Zhang, L.; Kulkarni, A.B.; Pant, H.C. Cyclin-dependent kinase-5 is involved in neuregulin-dependent activation of phosphatidylinositol 3-kinase and Akt activity mediating neuronal survival (2003), J. Biol. Chem., 278, 35702-35709.
[Woodard 2003] Woodard, C.L.; Li, Z.; Kathcart, A.K.; Terrell, J.; Gerena, L.; Lopez-Sanchez, M.; Kyle, D.E.; Bhattacharjee, A.K.; Nichols, D.A.; Ellis, W.; Prigge, S.T.; Geyer, J.A.; Waters, N.C. Oxindole-based compounds are selective inhibitors of Plasmodium falciparum cyclin dependent protein kinases (2003), J. Med. Chem., 46, 3877-3882.
[Van Dross 2005] Van Dross, R.; Yao, S.; Asad, S.; Westlake, G.; Mays, D.J.; Barquero, L.; Duell, S.; Pietenpol, J.A.; Browning, P.J. Constitutively active K-cyclin/cdk6 kinase in Kaposi sarcoma-associated herpesvirus-infected cells (2005), J. Natl. Cancer Inst., 97, 656-666.
[Pic-Taylor 2004] Pic-Taylor, A.; Darieva, Z.; Morgan, B.A.; Sharrocks, A.D. Regulation of cell cycle-specific gene expression through cyclin-dependent kinase-mediated phosphorylation of the forkhead transcription factor Fkh2p (2004), Mol. Cell. Biol., 24, 10036-10046.
[Yamaguchi 2003] Yamaguchi, M.; Kato, H.; Yoshida, S.; Yamamura, S.; Uchimiya, H.; Umeda, M. Control of in vitro organogenesis by cyclin-dependent kinase activities in plants (2003), Proc. Natl. Acad. Sci. USA, 100, 8019-8023.
[Bartova 2005] Bartova, I.; Otyepka, M.; Kriz, Z.; Koca, J. The mechanism of inhibition of the cyclin-dependent kinase-2 as revealed by the molecular dynamics study on the complex CDK2 with the peptide substrate HHASPRK (2005), Protein Sci., 14, 445-451.
[Li 2006] Li, T.; Hawkes, C.; Qureshi, H.Y.; Kar, S.; Paudel, H.K. Cyclin-dependent protein kinase 5 primes microtubule-associated protein tau site-specifically for glycogen synthase kinase 3beta (2006), Biochemistry, 45, 3134-3145.
[Wohlbold 2006] Wohlbold, L.; Larochelle, S.; Liao, J.C.; Livshits, G.; Singer, J.; Shokat, K.M.; Fisher, R.P. The cyclin-dependent kinase (CDK) family member PNQALRE/CCRK supports cell proliferation but has no intrinsic CDK-activating kinase (CAK) activity (2006), Cell Cycle, 5, 546-554.
[Chen 2006] Chen, Y.; Jirage, D.; Caridha, D.; Kathcart, A.K.; Cortes, E.A.; Dennull, R.A.; Geyer, J.A.; Prigge, S.T.; Waters, N.C. Identification of an effector protein and gain-of-function mutants that activate Pfmrk, a malarial cyclin-dependent protein kinase (2006), Mol. Biochem. Parasitol., 149, 48-57.
[Shu 2007] Shu, F.; Lv, S.; Qin, Y.; Ma, X.; Wang, X.; Peng, X.; Luo, Y.; Xu, B.E.; Sun, X.; Wu, J. Functional characterization of human PFTK1 as a cyclin-dependent kinase (2007), Proc. Natl. Acad. Sci. USA, 104, 9248-9253.
[Kono 2008] Kono, K.; Nogami, S.; Abe, M.; Nishizawa, M.; Morishita, S.; Pellman, D.; Ohya, Y. G1/S cyclin-dependent kinase regulates small GTPase Rho1p through phosphorylation of RhoGEF Tus1p in Saccharomyces cerevisiae (2008), Mol. Biol. Cell, 19, 1763-1771.
[Huang 2007] Huang, D.; Friesen, H.; Andrews, B. Pho85, a multifunctional cyclin-dependent protein kinase in budding yeast (2007), Mol. Microbiol., 66, 303-314.
[Costoya 2008] Costoya, J.A.; Hobbs, R.M.; Pandolfi, P.P. Cyclin-dependent kinase antagonizes promyelocytic leukemia zinc-finger through phosphorylation (2008), Oncogene, 27, 3789-3796.
[Cui 2007] Cui, X.; Fan, B.; Scholz, J.; Chen, Z. Roles of Arabidopsis cyclin-dependent kinase C complexes in cauliflower mosaic virus infection, plant growth, and development (2007), Plant Cell, 19, 1388-1402.
[Bartova 2008] Bartova, I.; Koca, J.; Otyepka, M. Functional flexibility of human cyclin-dependent kinase-2 and its evolutionary conservation (2008), Protein Sci., 17, 22-33.
[Hume 2008] Hume, A.J.; Finkel, J.S.; Kamil, J.P.; Coen, D.M.; Culbertson, M.R.; Kalejta, R.F. Phosphorylation of retinoblastoma protein by viral protein with cyclin-dependent kinase function (2008), Science, 320, 797-799.
[Hao 2009] Hao, Y.; Pan, D.; Zhang, M.; Xu, J.; Li, L.; Wei, J.; Wang, X. The neuroprotective effects of cyclin-dependent kinase-5 inhibition in mice with Niemann-Pick disease type C (2009), J. Huazhong Univ. Sci. Technol. Med. Sci., 29, 324-329.
[Leitch 2012] Leitch, A.E.; Lucas, C.D.; Marwick, J.A.; Duffin, R.; Haslett, C.; Rossi, A.G. Cyclin-dependent kinases 7 and 9 specifically regulate neutrophil transcription and their inhibition drives apoptosis to promote resolution of inflammation (2012), Cell Death Differ., 19, 1950-1961.
[Cuomo 2011] Cuomo, M.E.; Platt, G.M.; Pearl, L.H.; Mittnacht, S. Cyclin-cyclin-dependent kinase regulatory response is linked to substrate recognition (2011), J. Biol. Chem., 286, 9713-9725.
[Rovnak 2012] Rovnak, J.; Brewster, C.D.; Quackenbush, S.L. Retroviral cyclin enhances cyclin-dependent kinase-8 activity (2012), J. Virol., 86, 5742-5751.
[Menoyo 2013] Menoyo, S.; Ricco, N.; Bru, S.; Hernandez-Ortega, S.; Escote, X.; Aldea, M.; Clotet, J. Phosphate-activated cyclin-dependent kinase stabilizes G1 cyclin to trigger cell cycle entry (2013), Mol. Cell. Biol., 33, 1273-1284.
[Hizli 2013] Hizli, A.A.; Chi, Y.; Swanger, J.; Carter, J.H.; Liao, Y.; Welcker, M.; Ryazanov, A.G.; Clurman, B.E. Phosphorylation of eukaryotic elongation factor 2 (eEF2) by cyclin A-cyclin-dependent kinase 2 regulates its inhibition by eEF2 kinase (2013), Mol. Cell. Biol., 33, 596-604.
[Wang 2012] Wang, H.; Xu, Y.; Fang, Z.; Chen, S.; Balk, S.P.; Yuan, X. Doxycycline regulated induction of AKT in murine prostate drives proliferation independently of p27 cyclin dependent kinase inhibitor downregulation (2012), PLoS ONE, 7, e41330.
[Zheng 2013] Zheng, F.; Quiocho, F.A. New structural insights into phosphorylation-free mechanism for full cyclin-dependent kinase (CDK)-cyclin activity and substrate recognition (2013), J. Biol. Chem., 288, 30682-30692.
[Fujino 2013] Fujino, A.; Fukushima, K.; Kubota, T.; Kosugi, T.; Takimoto-Kamimura, M. Crystal structure of human cyclin-dependent kinase-2 complex with MK2 inhibitor TEI-I01800: insight into the selectivity (2013), J. Synchrotron Radiat., 20, 905-909.
[Oi 2017] Oi, A.; Katayama, S.; Hatano, N.; Sugiyama, Y.; Kameshita, I.; Sueyoshi, N. Subcellular distribution of cyclin-dependent kinase-like 5 (CDKL5) is regulated through phosphorylation by dual specificity tyrosine-phosphorylation-regulated kinase 1A (DYRK1A) (2017), Biochem. Biophys. Res. Commun., 482, 239-245 .